Organism: Homo sapiens
Type: enzyme
EC: 2.3.2.23
Location: Endoplasmic reticulum membrane; Single-pass type IV membrane protein
General function: Involved in acid-amino acid ligase activity
Specific function: Catalyzes the covalent attachment of ubiquitin to other proteins. Seems to function in the selective degradation of misfolded membrane proteins from the endoplasmic reticulum (ERAD) (By similarity).
Domains: UQ_con (PF00179)

Reactions
Adenosine triphosphate + ubiquitin + protein lysine = Adenosine monophosphate + Pyrophosphate + protein N-ubiquityllysine (experimental data)

Associated metabolites
Adenosine monophosphate; Pyrophosphate; Adenosine triphosphate; Phosphate

Pathways
Parkinson disease (map05012); Protein processing in endoplasmic reticulum (map04141); protein ubiquitination; Ubiquitin mediated proteolysis (map04120)

Gene Ontology
Biological process: response to unfolded protein
Cellular component: integral to membrane; endoplasmic reticulum membrane; endoplasmic reticulum
Function: catalytic activity; ligase activity; ligase activity, forming carbon-nitrogen bonds; acid-amino acid ligase activity; small conjugating protein ligase activity
Molecular function: ATP binding; acid-amino acid ligase activity; ubiquitin-protein ligase activity
Process: metabolic process; biological regulation; regulation of biological process; regulation of metabolic process; regulation of macromolecule metabolic process; macromolecule metabolic process; macromolecule modification; protein modification process; post-translational protein modification; regulation of protein metabolic process

References
PMID 14702039, PMID 15489334, PMID 16710414, PMID 11278356

Protein: Ubiquitin-conjugating enzyme E2 J2 (gene UBE2J2, UniProt Q8N2K1, HMDBP00598, locus 1p36.33); also called NCUBE-2, Non-canonical ubiquitin-conjugating enzyme 2